SBML model, repository egonw/lipidmaps-wp-curation: WP3933

Publication: PMID 20503434, PMID 33093177

The CDP-choline pathway, first identified by Eugene Kennedy in 1956, is the predominant mechanism by which mammalian cells synthesize phosphatidylcholine (PC) for incorporation into membranes or lipid-derived signalling molecules. The CDP-choline pathway on the left-hand side represents one half of what is known as the Kennedy pathway. The other half on the right-hand side is the CDP-ethanolamine pathway which is responsible for the biosynthesis of the phospholipid product phosphatidylethanolamine (PE). Source: [https://en.wikipedia.org/wiki/CDP-choline_pathway Wikipedia] Metabolic Process This pathway was inferred from Mus musculus pathway "Kennedy pathway", WP1771 revision 79806, with a 92.0% conversion rate.
[CONVERSION:id19882214] Curved connections are not supported. [LINE:id2566f2a8] Curved connections are not supported. [CONVERSION:id272af754] Curved connections are not supported. [CONVERSION:id3ef3c127] Curved connections are not supported. [LINE:id4a8b090a] Curved connections are not supported. [CONVERSION:id4e618349] Curved connections are not supported. [CONVERSION:id550cab47] Curved connections are not supported. [CONVERSION:id64a948d1] Curved connections are not supported. [LINE:id6fda7025] Curved connections are not supported. [LINE:id9c12f1c9] Curved connections are not supported. [CONVERSION:ida63fea90] Curved connections are not supported. [LINE:idc316950a] Curved connections are not supported. [LINE:idce2998ed] Curved connections are not supported. [LINE:idcff7778d] Curved connections are not supported. [LINE:iddca7db93] Curved connections are not supported. [CONVERSION:ide2275b17] Curved connections are not supported. [LINE:ide313c2f2] Curved connections are not supported. [CONVERSION:idf410dfff] Curved connections are not supported. [LINE:a8514] Curved connections are not supported. [LINE:a510d] Curved connections are not supported. [UnknownPositiveInfluenceReaction:idb87590ce] Reaction should contain only one reactant and one product.


Species
- SAM: symbol species_0; initial 0; KEGG C00019
- ATP: symbol species_1; initial 0; cas 1927-31-7
- PTDSS2: symbol species_2; initial 0; Ensembl ENSG00000174915. Homology Mapping from Mus musculus to Homo sapiens: Original ID = L:27388
- SAH: symbol species_3; initial 0; KEGG C00021
- L-Serine: symbol species_4; initial 0; KEGG C00065
- ETNK2: symbol species_5; initial 0; Ensembl ENSG00000143845. Homology Mapping from Mus musculus to Homo sapiens: Original ID = L:214253
- Pisd: symbol species_6; initial 0; Ensembl ENSG00000241878. phosphatidylserine decarboxylase
- CDP-Ethanolamine: symbol species_7; initial 0; KEGG C00570
- Ethanolamine: symbol species_8; initial 0; KEGG C00189
- PCYT1B: symbol species_9; initial 0; Ensembl ENSG00000102230. Homology Mapping from Mus musculus to Homo sapiens: Original ID = L:236899
- ETNK1: symbol species_10; initial 0; Ensembl ENSG00000139163. Homology Mapping from Mus musculus to Homo sapiens: Original ID = L:75320
- ADP: symbol species_11; initial 0; cas 58-64-0
- PTDSS1: symbol species_12; initial 0; Ensembl ENSG00000156471. Homology Mapping from Mus musculus to Homo sapiens: Original ID = L:19210
- bcf3b: symbol species_13; initial 0
- PCYT2: symbol species_14; initial 0; Ensembl ENSG00000185813. Homology Mapping from Mus musculus to Homo sapiens: Original ID = L:68671
- Phosphocholine: symbol species_15; initial 0; CHEBI:18132
- Choline: symbol species_16; initial 0; KEGG C00114
- Phosphatidylserine: symbol species_17; initial 0; KEGG C02737
- b3c5d: symbol species_18; initial 0
- CMP: symbol species_19; initial 0; CHEBI:17361
- SGPL1: symbol species_20; initial 0; Ensembl ENSG00000166224. Homology Mapping from Mus musculus to Homo sapiens: Original ID = L:20397
- CHKB: symbol species_21; initial 0; Ensembl ENSG00000100288. Homology Mapping from Mus musculus to Homo sapiens: Original ID = L:12651
- CTP: symbol species_22; initial 0; cas 2056-98-6
- PPi: symbol species_23; initial 0. PPi=pyrophosphate
- Phosphatidylcholines: symbol species_24; initial 0
- AAG: symbol species_25; initial 0; CHEBI:73341
- CDP-choline: symbol species_26; initial 0; KEGG C00307
- PEMT: symbol species_27; initial 0; Ensembl ENSG00000133027. Homology Mapping from Mus musculus to Homo sapiens: Original ID = L:18618
- Phosphatidylethanolamine: symbol species_28; initial 0; KEGG C00350
- CHPT1: symbol species_29; initial 0; Ensembl ENSG00000111666. Homology Mapping from Mus musculus to Homo sapiens: Original ID = L:212862
- PCYT1A: symbol species_30; initial 0; Ensembl ENSG00000161217. Homology Mapping from Mus musculus to Homo sapiens: Original ID = L:13026
- DAG: symbol species_31; initial 0; CHEBI:18035. DAG = diacylglycerol
- O-Phosphoethanolamine: symbol species_32; initial 0; KEGG C00346
- CHKA: symbol species_33; initial 0; Ensembl ENSG00000110721. Homology Mapping from Mus musculus to Homo sapiens: Original ID = L:12660
- Sphingolipid: symbol species_34; initial 0; CHEBI:26739
- a6a15: symbol species_35; initial 0
- CEPT1: symbol species_36; initial 0; Ensembl ENSG00000134255. Homology Mapping from Mus musculus to Homo sapiens: Original ID = L:99712

Reactions
1. ea228 (biochemical reaction): CDP-Ethanolamine + DAG + AAG => Phosphatidylethanolamine + CMP
   catalyst: CEPT1
2. id23aa80e2 (biochemical reaction): Phosphatidylserine => Phosphatidylethanolamine
   catalyst: Pisd
3. id8c824058 (biochemical reaction): Phosphatidylcholines + L-Serine => Phosphatidylserine + Choline
   catalyst: PTDSS1
4. e6068 (biochemical reaction): CDP-choline + DAG + AAG => Phosphatidylcholines + CMP
   catalyst: b3c5d
5. a84c9 (biochemical reaction): Choline + ADP => Phosphocholine + ATP
   catalyst: bcf3b
6. b75a7 (biochemical reaction): Sphingolipid => Ethanolamine
   catalyst: SGPL1
7. idb87590ce: Phosphatidylethanolamine + SAM => Phosphatidylcholines + SAH
   catalyst: PEMT
8. id9b21a8c3 (biochemical reaction): Phosphatidylethanolamine + L-Serine => Phosphatidylserine + Ethanolamine
   catalyst: PTDSS2
9. b48e1 (biochemical reaction): O-Phosphoethanolamine + CTP => CDP-Ethanolamine + PPi
   catalyst: PCYT2
10. bf63a (biochemical reaction): Phosphocholine + CTP => CDP-choline + PPi
   catalyst: CHPT1
11. cddb0 (biochemical reaction): Ethanolamine + ADP => O-Phosphoethanolamine + ATP
   catalyst: a6a15